Text mining of the figure suggests these Homo sapiens genes: ILK, NF2, PAK1, MST1, LATS1, LATS2, LRP4, MUSK
Text mining of the figure suggests these Mus musculus genes: Ilk, Nf2, Pak1, Mst1, Lats1, Lats2, Lat, Lrp4, Musk

Caption: Schematic model of regulation of the Hippo pathway by numerous signaling pathways in cancer. (a) Integrin-ILK signaling inhibits MYPT1, leading to inactivation of the MST1/2-LATS1/2 kinase cascade, which triggers YAP/TAZ activation. (b) RAC1 and PAK1 phosphorylate NF2 that inhibits the interaction between YAP and NF2, resulting in YAP/TAZ activation. (c) Integrin-FAK signaling activates the RhoA-ROCK pathway to control remodeling of the actin cytoskeleton. (d) In response to ECM, Agrin enhances RhoA-ROCK-dependent actin cytoskeletal remodeling. As a later event, YAP/TAZ are translocated to the nucleus to interact with transcription factors (TFs), which drive profibrotic and tumorigenic effects.
Paper: Role of the Hippo Pathway in Fibrosis and Cancer. Cho-Long Kim, et al. Cells. 2019 May;8(5):468. PMC6562634, F3
Pathway figure: Schematic model of regulation of the Hippo pathway by numerous signaling pathways in cancer
